# AP2S1
Organism: Homo sapiens
Identifier: P53680
Protein name: AP-2 complex subunit sigma

Regulation collected from pathway and interaction resources:
1. Signalling regulators without a cited paper, each activates AP2S1: PPP2CA, PPP2R1A [Wang]
2. E2F4 (Transcription factor E2F4) regulates transcription of AP2S1 [HTRIdb; PMID 17531812]
3. Binding partners, no direction known: AAGAB [HINT, HuRI, IntAct; PMID 33961781, 35271311, 25416956, 29892012, 32296183]; AP2A1 [HINT, HPRD, NetPath, SPIKE, Wang; PMID 31353312, 33961781, 35271311, 7593184, 12577067, 16189514]; AP2A2 [HINT, Wang; PMID 33961781, 35271311]; AP2B1 [HINT, HPRD, NetPath, SPIKE; PMID 12086608, 32719457, 33961781, 35271311, 12577067, 16189514]; AP2M1 [HINT, SPIKE; PMID 32719457, 33961781, 35271311, 16713569]; CLTA [CA1, Cui2007, Wang; PMID 1902233, 2912448, 7559550]; EGFR [NetPath, Wang; PMID 12577067]; GRIA1 [CA1, Cui2007, Wang; PMID 12441055]; L1CAM [CA1, Cui2007, Wang; PMID 12070130]; SYT1 [CA1, Cui2007, Wang; PMID 8087843]

Intercellular roles and location: intracellular, plasma membrane
NetPath pathways: Epidermal growth factor receptor (EGFR)